Organism: Escherichia coli K-12
EC: 6.3.5.4
Copies in the complex: 2

Function:
Involved in asparagine synthase (glutamine-hydrolyzing) activity. ATP + L-aspartate + L-glutamine + H(2)O = AMP + diphosphate + L-asparagine + L-glutamate.

Reactions catalysed:
L-Aspartic acid + Water + Adenosine triphosphate + L-Glutamine => L-Asparagine + Hydrogen Ion + Adenosine monophosphate + L-Glutamic acid + Pyrophosphate
L-Aspartic acid + Adenosine triphosphate + Ammonium => L-Asparagine + Adenosine monophosphate + Pyrophosphate + Hydrogen Ion

Enzyme or complex: asparagine synthetase B (Asparagine synthetase B [glutamine-hydrolyzing], asnB, UniProt P22106)